Estradiol (part 12 of 36)
Homo sapiens, Comparative Toxicogenomics Database, MeSH D004958

- [Estradiol co-treated with TGFB1 protein] results in increased expression of ELK3 mRNA (PMID 30165855)
- [Estradiol co-treated with TGFB1 protein] results in decreased expression of ELL3 mRNA (PMID 30165855)
- [Estradiol co-treated with Tetrachlorodibenzodioxin] results in decreased expression of ELOVL2 mRNA (PMID 19619570)
- [Estradiol co-treated with TGFB1 protein] results in increased expression of EML1 mRNA (PMID 30165855)
- [Estradiol co-treated with TGFB1 protein] results in decreased expression of EML2 mRNA (PMID 30165855)
- ESR1 protein affects the reaction [Estradiol results in decreased expression of EMP1 mRNA] (PMID 14699072)
- [Estradiol co-treated with TGFB1 protein] results in decreased expression of EMP2 mRNA (PMID 30165855)
- Estradiol promotes the reaction [ENAH protein binds to ESR1 protein] (PMID 27156127)
- [Estradiol co-treated with Progesterone] results in decreased expression of ENC1 mRNA (PMID 20660070)
- [Estradiol co-treated with TGFB1 protein] results in increased expression of ENC1 mRNA (PMID 30165855)
- [Progesterone co-treated with Estradiol] results in decreased expression of ENC1 mRNA (PMID 17404688)
- [Estradiol co-treated with TGFB1 protein] results in increased expression of ENG mRNA (PMID 30165855)
- [Estradiol co-treated with TGFB1 protein] results in increased expression of ENKUR mRNA (PMID 30165855)
- [Estradiol co-treated with Progesterone] results in decreased expression of ENPP4 mRNA (PMID 20660070)
- [Estradiol co-treated with TGFB1 protein] results in decreased expression of ENPP4 mRNA (PMID 30165855)
- [Estradiol co-treated with Tetrachlorodibenzodioxin] results in increased expression of ENTPD1 mRNA (PMID 19619570)
- [Estradiol co-treated with TGFB1 protein] results in decreased expression of ENTPD2 mRNA (PMID 30165855)
- [Estradiol co-treated with TGFB1 protein] results in decreased expression of ENTPD3 mRNA (PMID 30165855)
- [Estradiol co-treated with TGFB1 protein] results in decreased expression of ENTPD8 mRNA (PMID 30165855)
- [Estradiol co-treated with TGFB1 protein] results in decreased expression of EOMES mRNA (PMID 30165855)
- Estradiol inhibits the reaction [TNF protein promotes the reaction [EP300 protein binds to IL6 promoter]] (PMID 24771768)
- Estradiol promotes the reaction [EP300 protein binds to EZH2 promoter] (PMID 25088689)
- Estradiol promotes the reaction [EP300 protein binds to HOXB9 promoter] (PMID 27182052)
- Estradiol promotes the reaction [EP300 protein binds to HOXC6 promoter] (PMID 25725483)
- Estradiol promotes the reaction [ESR1 protein binds to EP300 protein] (PMID 23665804, 29389661, 32088792)
- KMT2D mutant form inhibits the reaction [Estradiol promotes the reaction [EP300 protein binds to EZH2 promoter]] (PMID 25088689)
- [Estradiol co-treated with TGFB1 protein] results in decreased expression of EPAS1 mRNA (PMID 30165855)
- [Estradiol co-treated with Bucladesine co-treated with Medroxyprogesterone Acetate] results in increased expression of EPB41L4A mRNA (PMID 20823114)
- [Progesterone co-treated with Estradiol] results in decreased expression of EPB41L4A mRNA (PMID 17404688)
- [Estradiol co-treated with Progesterone] results in increased expression of EPB41L4B mRNA (PMID 20660070)
- [Estradiol co-treated with TGFB1 protein] results in decreased expression of EPB41L4B mRNA (PMID 30165855)
- [Estradiol co-treated with TGFB1 protein] results in decreased expression of EPCAM mRNA (PMID 30165855)
- [Estradiol co-treated with TGFB1 protein] results in increased expression of EPDR1 mRNA (PMID 30165855)
- [Estradiol co-treated with Bucladesine co-treated with Medroxyprogesterone Acetate] results in increased expression of EPHA3 mRNA (PMID 20823114)
- [Estradiol co-treated with Progesterone] results in decreased expression of EPHA7 mRNA (PMID 20660070)
- [Estradiol co-treated with TGFB1 protein] results in increased expression of EPHB2 mRNA (PMID 30165855)
- [Estradiol co-treated with TGFB1 protein] results in decreased expression of EPHB6 mRNA (PMID 30165855)
- [Estradiol co-treated with TGFB1 protein] results in decreased expression of EPHX1 mRNA (PMID 30165855)
- [Estradiol co-treated with TGFB1 protein] results in decreased expression of EPN3 mRNA (PMID 30165855)
- [Estradiol co-treated with TGFB1 protein] results in decreased expression of EPPK1 mRNA (PMID 30165855)
- [Estradiol co-treated with TGFB1 protein] results in decreased expression of EPS8 mRNA (PMID 30165855)
- [Cycloheximide co-treated with Estradiol] results in decreased expression of ERBB2 mRNA (PMID 15072547)
- Estradiol promotes the reaction [Resveratrol results in increased expression of ERBB2 protein] (PMID 16488535)
- Fulvestrant inhibits the reaction [Estradiol results in decreased expression of ERBB2 mRNA] (PMID 31646340)
- [Estradiol co-treated with TGFB1 protein] results in decreased expression of ERBB3 mRNA (PMID 30165855)
- ERBB4 protein promotes the reaction [Estradiol results in increased expression of PGR mRNA] (PMID 20550710)
- [Estradiol co-treated with Tetrachlorodibenzodioxin] results in increased expression of ERBB4 mRNA (PMID 19619570)
- Raloxifene Hydrochloride inhibits the reaction [Estradiol results in decreased expression of ERBB4 mRNA] (PMID 21185374)
- [Estradiol co-treated with Tetrachlorodibenzodioxin] results in increased expression of ERC2 mRNA (PMID 19619570)
- Decitabine inhibits the reaction [Estradiol results in decreased expression of ERCC1 mRNA] (PMID 22082530)
- [Estradiol co-treated with TGFB1 protein] results in decreased expression of EREG mRNA (PMID 30165855)
- [Estradiol co-treated with Progesterone] results in increased expression of ERP27 mRNA (PMID 20660070)
- [Estradiol co-treated with TGFB1 protein] results in decreased expression of ERRFI1 mRNA (PMID 30165855)
- [Estradiol co-treated with TGFB1 protein] results in increased expression of ESM1 mRNA (PMID 30165855)
- [Estradiol co-treated with TGFB1 protein] results in decreased expression of ESPN mRNA (PMID 30165855)
- 1,2-benzisothiazoline-3-one inhibits the reaction [Estradiol results in increased activity of ESR1 protein] (PMID 14702633)
- 1-(3-trifluoromethylphenyl)piperazine inhibits the reaction [Estradiol binds to ESR1 protein] (PMID 23026265)
- 16 alpha-bromo-17 beta-estradiol inhibits the reaction [Estradiol binds to ESR1 protein] (PMID 9751507)
- 1-benzylpiperidine inhibits the reaction [Estradiol binds to ESR1 protein] (PMID 23026265)
- 2,2-(2-chlorophenyl-4'-chlorophenyl)-1,1-dichloroethene inhibits the reaction [Estradiol binds to ESR1 protein] (PMID 14579009)
- 2,2',4,4',5-brominated diphenyl ether inhibits the reaction [Estradiol results in increased activity of ESR1 protein] (PMID 19672399)
- 2-(2-amino-3-methoxyphenyl)-4H-1-benzopyran-4-one inhibits the reaction [Estradiol results in decreased expression of ESR1 mRNA] (PMID 20206645)
- 2-(2-amino-3-methoxyphenyl)-4H-1-benzopyran-4-one inhibits the reaction [Estradiol results in increased phosphorylation of ESR1 protein] (PMID 15615701)
- 22-hydroxycholesterol inhibits the reaction [Estradiol results in increased activity of ESR1 protein] (PMID 17873880)
- 2',3',4',5'-tetrachloro-4-biphenylol inhibits the reaction [Estradiol binds to ESR1 protein] (PMID 10964929)
- 2,4-dihydroxybenzophenone inhibits the reaction [Estradiol binds to ESR1 protein] (PMID 11823001)
- 24-hydroxycholesterol inhibits the reaction [Estradiol results in increased activity of ESR1 protein] (PMID 17873880)
- 25-hydroxycholesterol inhibits the reaction [Estradiol results in increased activity of ESR1 protein] (PMID 17873880)
- 27-hydroxycholesterol inhibits the reaction [Estradiol binds to and results in increased activity of ESR1 protein] (PMID 17872378)
- 27-hydroxycholesterol inhibits the reaction [Estradiol results in increased activity of ESR1 protein] (PMID 17873880)
- 2-amino-(1,6-dimethylfuro(3,2-e)imidazo(4,5-b))pyridine inhibits the reaction [Estradiol results in increased activity of ESR1 protein] (PMID 16533016)
- 2-amino-1-methyl-6-phenylimidazo(4,5-b)pyridine inhibits the reaction [Estradiol binds to and results in increased activity of ESR1 protein] (PMID 16533016)
- 2-amino-3,8-dimethylimidazo(4,5-f)quinoxaline inhibits the reaction [Estradiol results in increased activity of ESR1 protein] (PMID 16533016)
- 2-ethyl-4-(4-hydroxyphenyl)-5-(4-(2-piperidin-1-ylethoxy)phenyl)-2-imidazoline inhibits the reaction [Estradiol results in increased activity of ESR1 protein] (PMID 15658860)
- 2-hydroxyamino-1-methyl-6-phenylimidazo(4,5-b)pyridine inhibits the reaction [Estradiol results in increased activity of ESR1 protein] (PMID 16533016)
- 2-methylquinoline analog inhibits the reaction [Estradiol binds to ESR1 protein] (PMID 30896932)
- 2-methylquinoline inhibits the reaction [Estradiol binds to ESR1 protein] (PMID 30896932)
- 3-(4-chlorophenyl)-adamantane-1-carboxylic acid (pyridin-4-ylmethyl)amide inhibits the reaction [Estradiol binds to ESR1 protein] (PMID 20861237)
- 3-hydroxybisphenol A inhibits the reaction [Estradiol binds to ESR1 protein] (PMID 11465389)
- 3-methylquinoline inhibits the reaction [Estradiol binds to ESR1 protein] (PMID 30896932)
- 3-phenoxybenzoic acid inhibits the reaction [Estradiol results in increased expression of ESR1 mRNA] (PMID 24388911)
- 4,17 beta-dihydroxy-4-androstene-3-one inhibits the reaction [Estradiol results in increased expression of ESR1 mRNA] (PMID 29702199)
- 4-(3',5'-dimethyl 3'-heptyl)phenol affects the reaction [Estradiol results in increased activity of ESR1 protein] (PMID 29066353)
- 4-(3',6'-dimethyl-3'-heptyl)phenol inhibits the reaction [Estradiol results in increased activity of ESR1 protein] (PMID 29066353)
- 4,4'-bisphenol F inhibits the reaction [Estradiol binds to ESR1 protein] (PMID 31195007)
- 4,4'-thiobis(6-tert-butyl-3-cresol) inhibits the reaction [Estradiol binds to ESR1 protein] (PMID 16231125)
- 4-hydroxybenzophenone inhibits the reaction [Estradiol binds to ESR1 protein] (PMID 11354909)
- 4-hydroxyquinoline inhibits the reaction [Estradiol binds to ESR1 protein] (PMID 30896932)
- 4-methyl-2,4-bis(4-hydroxyphenyl)pent-1-ene affects the reaction [Estradiol binds to ESR1 protein] (PMID 23056236)
- 4-nonylphenol inhibits the reaction [Estradiol binds to ESR1 protein] (PMID 12127041, 19720131)
- 4-tert-octylphenol inhibits the reaction [Estradiol binds to ESR1 protein] (PMID 10964929)
- 6-deisopropylatrazine inhibits the reaction [Estradiol binds to and results in increased activity of ESR1 protein] (PMID 8858116)
- 6-hydroxyquinoline inhibits the reaction [Estradiol binds to ESR1 protein] (PMID 30896932)
- 6-prenylnaringenin promotes the reaction [Estradiol results in decreased expression of ESR1 protein] (PMID 32986415)
- 8-methylquinoline inhibits the reaction [Estradiol binds to ESR1 protein] (PMID 30896932)
- Acetaminophen inhibits the reaction [Estradiol promotes the reaction [ESR1 protein binds to ESR1 protein]] (PMID 15713566)
- afimoxifene inhibits the reaction [[Chlorpyrifos co-treated with Estradiol] results in increased activity of ESR1 protein] (PMID 26812056)
- afimoxifene inhibits the reaction [Estradiol binds to ESR1 protein] (PMID 11751013, 15081572, 9751507)
- afimoxifene inhibits the reaction [[Estradiol co-treated with ESR1 protein] results in increased activity of NCOA2 protein] (PMID 28248286)
- afimoxifene inhibits the reaction [Estradiol results in increased activity of ESR1 protein] (PMID 15885261, 28248286, 30077407)
- afimoxifene inhibits the reaction [Estradiol results in increased expression of ESR1 protein] (PMID 29890199)
- afimoxifene inhibits the reaction [Estradiol results in increased phosphorylation of ESR1 protein] (PMID 31614463)
- afimoxifene inhibits the reaction [[fenarimol co-treated with Estradiol] results in increased activity of ESR1 protein] (PMID 26812056)
- [afimoxifene results in decreased susceptibility to Estradiol] which results in decreased expression of ESR1 protein modified form (PMID 29890199)
- AG 1879 inhibits the reaction [Estradiol results in increased phosphorylation of ESR1 protein] (PMID 15615701)
- alachlor inhibits the reaction [Estradiol binds to ESR1 protein] (PMID 14579009)
- Aldicarb inhibits the reaction [Estradiol results in increased activity of ESR1 protein] (PMID 9126867)
- Aldrin inhibits the reaction [Estradiol binds to ESR1 protein] (PMID 14579009)
- [(all-E) phytoene co-treated with phytofluene] inhibits the reaction [Estradiol results in increased activity of ESR1 protein] (PMID 17051425)
- alpha-naphthoflavone inhibits the reaction [Benzo(a)pyrene inhibits the reaction [Estradiol binds to ESR1 protein]] (PMID 15253042)
- alpha-naphthoflavone inhibits the reaction [Particulate Matter analog inhibits the reaction [Estradiol binds to ESR1 protein]] (PMID 15253042)
- alpha-naphthoflavone inhibits the reaction [Vehicle Emissions analog inhibits the reaction [Estradiol binds to ESR1 protein]] (PMID 15253042)
- [aluminum chlorhydrate results in increased abundance of Aluminum] inhibits the reaction [Estradiol results in increased phosphorylation of ESR1 protein] (PMID 31945389)
- anethole metabolite inhibits the reaction [Estradiol binds to ESR1 protein] (PMID 12818366)
- angelicae sinensis extract inhibits the reaction [Estradiol binds to ESR1 protein] (PMID 11368622)
- Apigenin inhibits the reaction [Estradiol binds to ESR1 protein] (PMID 14579009)
- Arsenic Trioxide promotes the reaction [Estradiol results in decreased expression of ESR1 mRNA] (PMID 15283693)
- Arsenic Trioxide promotes the reaction [Estradiol results in decreased expression of ESR1 protein] (PMID 15283693)
- [Arsenic Trioxide results in increased expression of ESR1 protein] which results in increased susceptibility to Estradiol (PMID 22558281)
- arsenite inhibits the reaction [Estradiol binds to ESR1 protein] (PMID 11014213)
- Atrazine inhibits the reaction [Estradiol binds to and results in increased activity of ESR1 protein] (PMID 8858116)
- Atrazine inhibits the reaction [Estradiol binds to ESR1 protein] (PMID 14579009)
- bendiocarb inhibits the reaction [Estradiol results in increased activity of ESR1 protein] (PMID 9126867)
- Benomyl inhibits the reaction [Estradiol binds to ESR1 protein] (PMID 14579009)
- benz(a)anthracene promotes the reaction [Estradiol results in increased activity of ESR1 protein] (PMID 12441364)
- benzamide analog inhibits the reaction [Estradiol promotes the reaction [ESR1 protein binds to MYC promoter]] (PMID 17157789)
- benzamide analog inhibits the reaction [Estradiol promotes the reaction [ESR1 protein binds to NCOA3 protein]] (PMID 17157789)
- benzamide analog inhibits the reaction [Estradiol promotes the reaction [ESR1 protein binds to TFF1 promoter]] (PMID 17157789)
- benzamide analog inhibits the reaction [Estradiol results in increased phosphorylation of and results in increased localization of ESR1 protein] (PMID 17157789)
- Benzene Derivatives analog inhibits the reaction [Estradiol binds to ESR1 protein] (PMID 12818366)
- Benzo(a)pyrene inhibits the reaction [Estradiol binds to ESR1 protein] (PMID 15253042)
- Benzo(a)pyrene promotes the reaction [Estradiol results in increased activity of ESR1 protein] (PMID 12441364)
- benzyl benzoate inhibits the reaction [Estradiol binds to ESR1 protein] (PMID 19338011)
- benzyloxycarbonylleucyl-leucyl-leucine aldehyde inhibits the reaction [Estradiol inhibits the reaction [ESR1 protein binds to GSK3B protein]] (PMID 26990689)
- benzyloxycarbonylleucyl-leucyl-leucine aldehyde inhibits the reaction [Estradiol results in decreased expression of ESR1 protein] (PMID 32986415)
- benzyl salicylate inhibits the reaction [Estradiol binds to ESR1 protein] (PMID 19338011)
- Berberine inhibits the reaction [Estradiol results in increased activity of ESR1 protein] (PMID 30818834)
- beta Carotene inhibits the reaction [Estradiol results in increased activity of ESR1 protein] (PMID 17051425)
- biochanin A inhibits the reaction [Estradiol binds to ESR1 protein] (PMID 14579009)
- bisphenol A analog inhibits the reaction [Estradiol results in increased activity of ESR1 protein] (PMID 30582956)
- bisphenol AF inhibits the reaction [Estradiol binds to ESR1 protein] (PMID 31195007)
- bisphenol AF inhibits the reaction [Estradiol results in increased activity of ESR1 protein] (PMID 29093337, 30582956)
- bisphenol A inhibits the reaction [Estradiol binds to and results in increased activity of ESR1 protein] (PMID 11530281)
- bisphenol A inhibits the reaction [Estradiol binds to ESR1 protein] (PMID 10964929, 11258963, 11354909)
- bisphenol A inhibits the reaction [Estradiol results in increased activity of ESR1 protein] (PMID 12402979)
- bisphenol B inhibits the reaction [Estradiol binds to ESR1 protein] (PMID 31195007)
- bisphenol Z inhibits the reaction [Estradiol binds to ESR1 protein] (PMID 31195007)
- Bortezomib inhibits the reaction [Estradiol results in increased activity of ESR1 protein] (PMID 30818834)
- Butylated Hydroxyanisole inhibits the reaction [Estradiol binds to ESR1 protein] (PMID 12822488, 14579009)
- butylbenzyl phthalate inhibits the reaction [Estradiol results in increased activity of ESR1 protein] (PMID 28571686)
- Butyrophenones inhibits the reaction [[Estradiol results in increased activity of ESR1 protein] which results in increased expression of SERPINB9 mRNA] (PMID 21041310)
- Cadmium Chloride promotes the reaction [Estradiol results in increased activity of ESR1 protein] (PMID 27514991)
- carbamylhydrazine inhibits the reaction [Estradiol results in increased activity of ESR1 protein] (PMID 19788891)
- Carbaryl inhibits the reaction [Estradiol results in increased activity of ESR1 protein] (PMID 9126867)
- carfilzomib inhibits the reaction [Estradiol results in increased activity of ESR1 protein] (PMID 30818834)
- Chlordecone inhibits the reaction [Estradiol binds to ESR1 protein] (PMID 14579009, 15253041, 9751507)
- chlormidazole inhibits the reaction [Estradiol results in increased activity of ESR1 protein] (PMID 30818834)
- [Chlorpyrifos co-treated with fenarimol co-treated with Estradiol] results in increased activity of ESR1 protein (PMID 26812056)
- Chlorpyrifos promotes the reaction [Estradiol results in increased activity of ESR1 protein] (PMID 26812056)
- chromous chloride inhibits the reaction [Estradiol binds to ESR1 protein] (PMID 12746304)
- citral inhibits the reaction [Estradiol binds to ESR1 protein] (PMID 12495555)
- cobaltous chloride inhibits the reaction [Estradiol binds to ESR1 protein] (PMID 12746304)
- cobaltous chloride promotes the reaction [Estradiol results in decreased expression of ESR1 mRNA] (PMID 12746304)
- cobaltous chloride promotes the reaction [Estradiol results in decreased expression of ESR1 protein] (PMID 12746304)
- Coumestrol inhibits the reaction [Estradiol binds to ESR1 protein] (PMID 16566672)
- cupric chloride inhibits the reaction [Estradiol binds to ESR1 protein] (PMID 12746304)
- cupric chloride promotes the reaction [Estradiol results in decreased expression of ESR1 mRNA] (PMID 12746304)
- cupric chloride promotes the reaction [Estradiol results in decreased expression of ESR1 protein] (PMID 12746304)
- Curcumin inhibits the reaction [Estradiol affects the localization of ESR1 protein] (PMID 38229314)
- Curcumin inhibits the reaction [Estradiol results in increased degradation of ESR1 protein] (PMID 15899841)
- Curcumin inhibits the reaction [Estradiol results in increased phosphorylation of ESR1 protein] (PMID 15899841)
- cyanazine inhibits the reaction [Estradiol binds to and results in increased activity of ESR1 protein] (PMID 8858116)
- daidzein inhibits the reaction [Estradiol binds to ESR1 protein] (PMID 14579009)
- daidzein promotes the reaction [Estradiol results in increased activity of ESR1 protein] (PMID 16118406)
- DIBA-1 inhibits the reaction [Estradiol results in increased activity of ESR1 protein] (PMID 14702633)
- Dibutyl Phthalate inhibits the reaction [Estradiol results in increased activity of ESR1 protein] (PMID 28571686)
- Dichlorodiphenyl Dichloroethylene inhibits the reaction [[Dihydrotestosterone co-treated with Estradiol] results in decreased expression of ESR1 protein] (PMID 18275596)
- Dichlorodiphenyl Dichloroethylene inhibits the reaction [Estradiol binds to ESR1 protein] (PMID 14579009)
- dicyclohexyl phthalate inhibits the reaction [Estradiol results in increased activity of ESR1 protein] (PMID 28571686, 28717100)
- [Dieldrin co-treated with alachlor] inhibits the reaction [Estradiol binds to ESR1 protein] (PMID 9168004)
- [Dieldrin co-treated with Chlordan] inhibits the reaction [Estradiol binds to ESR1 protein] (PMID 9168004)
- Dieldrin inhibits the reaction [Estradiol binds to ESR1 protein] (PMID 14579009)
- Dieldrin inhibits the reaction [Estradiol results in decreased expression of ESR1 mRNA] (PMID 15261991)
- Diethylhexyl Phthalate inhibits the reaction [Estradiol binds to ESR1 protein] (PMID 20382090)
- Diethylhexyl Phthalate inhibits the reaction [Estradiol results in increased activity of ESR1 protein] (PMID 28571686)
- Diethylstilbestrol inhibits the reaction [Estradiol binds to ESR1 protein] (PMID 10964929, 11354909, 11465389)
- [Dihydrotestosterone co-treated with Estradiol] results in decreased expression of ESR1 protein (PMID 18275596)
- Dihydrotestosterone inhibits the reaction [Estradiol binds to ESR1 protein] (PMID 19022364)
- diisobutyl phthalate inhibits the reaction [Estradiol results in increased activity of ESR1 protein] (PMID 28571686)
- diisononyl 1,2-cyclohexanedicarboxylic acid inhibits the reaction [Estradiol results in increased activity of ESR1 protein] (PMID 29421333)
- diisononyl 1,2-cyclohexanedicarboxylic acid metabolite affects the reaction [Estradiol results in increased activity of ESR1 protein] (PMID 29421333)
- diisononyl 1,2-cyclohexanedicarboxylic acid metabolite inhibits the reaction [Estradiol results in increased activity of ESR1 protein] (PMID 29421333)
- diisononyl 1,2-cyclohexanedicarboxylic acid metabolite promotes the reaction [Estradiol results in increased activity of ESR1 protein] (PMID 29421333)
- diisononyl phthalate inhibits the reaction [Estradiol results in increased activity of ESR1 protein] (PMID 28571686)
- di-n-hexyl phthalate inhibits the reaction [Estradiol results in increased activity of ESR1 protein] (PMID 28571686)
- di-n-octyl phthalate inhibits the reaction [Estradiol results in increased activity of ESR1 protein] (PMID 28571686)
- di-n-pentyl phthalate inhibits the reaction [Estradiol results in increased activity of ESR1 protein] (PMID 28571686)
- Drugs, Chinese Herbal inhibits the reaction [Estradiol results in increased activity of ESR1 protein] (PMID 22613215)
- Endosulfan inhibits the reaction [Estradiol binds to ESR1 protein] (PMID 14579009)
- ESR1 affects the reaction [Estradiol results in increased expression of KRT19 mRNA] (PMID 20160136)
- ESR1 affects the reaction [Estradiol results in increased expression of TFF1 mRNA] (PMID 22562034)
- ESR1 gene polymorphism affects the abundance of Estradiol (PMID 16061840)
- ESR1 mRNA affects the susceptibility to Estradiol (PMID 19492024)
- ESR1 mutant form inhibits the reaction [Estradiol inhibits the reaction [Dexamethasone results in increased expression of TSC22D3 mRNA]] (PMID 23183181)
- ESR1 mutant form inhibits the reaction [Estradiol inhibits the reaction [TNF protein results in increased expression of IL6 mRNA]] (PMID 24771768)
- ESR1 mutant form inhibits the reaction [Estradiol results in increased expression of NPPC mRNA] (PMID 25136773)
- ESR1 promotes the reaction [Estradiol results in increased expression of GREB1 mRNA] (PMID 33769548)
- ESR1 promotes the reaction [Estradiol results in increased expression of PGR mRNA] (PMID 33769548, 35588983)
- ESR1 promotes the reaction [Estradiol results in increased expression of TFF1 mRNA] (PMID 33769548, 35588983)
- ESR1 protein affects the reaction [Estradiol promotes the reaction [NCOA1 protein binds to H19 gene]] (PMID 17962382)
- ESR1 protein affects the reaction [Estradiol promotes the reaction [NCOA1 protein binds to LLGL2 gene]] (PMID 17962382)
- ESR1 protein affects the reaction [Estradiol promotes the reaction [NCOA1 protein binds to TMEM121B gene]] (PMID 17962382)
- ESR1 protein affects the reaction [Estradiol promotes the reaction [NCOA2 protein binds to H19 gene]] (PMID 17962382)
- ESR1 protein affects the reaction [Estradiol promotes the reaction [NCOA2 protein binds to KLRC1 gene]] (PMID 17962382)
- ESR1 protein affects the reaction [Estradiol promotes the reaction [NCOA2 protein binds to LLGL2 gene]] (PMID 17962382)
- ESR1 protein affects the reaction [Estradiol promotes the reaction [NCOA2 protein binds to NKD1 gene]] (PMID 17962382)
- ESR1 protein affects the reaction [Estradiol promotes the reaction [NCOA2 protein binds to TMEM121B gene]] (PMID 17962382)
- ESR1 protein affects the reaction [Estradiol promotes the reaction [NCOA3 protein binds to H19 gene]] (PMID 17962382)
- ESR1 protein affects the reaction [Estradiol promotes the reaction [NCOA3 protein binds to KLRC1 gene]] (PMID 17962382)
- ESR1 protein affects the reaction [Estradiol promotes the reaction [NCOA3 protein binds to NKD1 gene]] (PMID 17962382)
- ESR1 protein affects the reaction [Estradiol promotes the reaction [NCOA3 protein binds to SPATA13 gene]] (PMID 17962382)
- ESR1 protein affects the reaction [Estradiol promotes the reaction [NCOA3 protein binds to TMEM121B gene]] (PMID 17962382)
- ESR1 protein affects the reaction [Estradiol promotes the reaction [NRIP1 protein binds to HSPB8 promoter]] (PMID 22071320)
- ESR1 protein affects the reaction [Estradiol promotes the reaction [NRIP1 protein binds to TFF1 promoter]] (PMID 22071320)
- ESR1 protein affects the reaction [Estradiol promotes the reaction [NRIP1 protein binds to TSKU promoter]] (PMID 22071320)
- ESR1 protein affects the reaction [Estradiol results in decreased chemical synthesis of Superoxides] (PMID 18354059)
- ESR1 protein affects the reaction [Estradiol results in decreased expression of ETFB mRNA] (PMID 15223131)
- ESR1 protein affects the reaction [Estradiol results in decreased expression of HAS2 mRNA] (PMID 14699072)
- ESR1 protein affects the reaction [Estradiol results in decreased expression of MIR21 mRNA] (PMID 19264808)
- ESR1 protein affects the reaction [Estradiol results in decreased expression of PTPRO mRNA] (PMID 15223131)
- ESR1 protein affects the reaction [Estradiol results in decreased expression of SEC16A mRNA] (PMID 15223131)
- ESR1 protein affects the reaction [Estradiol results in decreased secretion of IL6 protein] (PMID 27576059)
- ESR1 protein affects the reaction [Estradiol results in increased expression of GPR176 mRNA] (PMID 14699072)
- ESR1 protein affects the reaction [Estradiol results in increased expression of GREB1 mRNA] (PMID 33405908)
- ESR1 protein affects the reaction [Estradiol results in increased expression of HOXC6 mRNA] (PMID 25725483)
- ESR1 protein affects the reaction [Estradiol results in increased expression of HSP90AB1 mRNA] (PMID 15223131)
- ESR1 protein affects the reaction [Estradiol results in increased expression of KLRC3 mRNA] (PMID 17395694)
- ESR1 protein affects the reaction [Estradiol results in increased expression of KRT19 mRNA] (PMID 14699072)
- ESR1 protein affects the reaction [Estradiol results in increased expression of MYBL1 mRNA] (PMID 33405908)
- ESR1 protein affects the reaction [Estradiol results in increased expression of PDCD4 mRNA] (PMID 19264808)
- ESR1 protein affects the reaction [Estradiol results in increased expression of PDCD4 protein] (PMID 19264808)
- ESR1 protein affects the reaction [Estradiol results in increased expression of PIP5K1A mRNA] (PMID 15223131)
- ESR1 protein affects the reaction [Estradiol results in increased expression of PTEN mRNA] (PMID 19264808)
- ESR1 protein affects the reaction [Estradiol results in increased expression of PTEN protein] (PMID 19264808)
- ESR1 protein affects the reaction [Estradiol results in increased expression of SERPINA1 mRNA] (PMID 14699072)
- ESR1 protein affects the reaction [Estradiol results in increased expression of SGK1 mRNA] (PMID 33405908)
- ESR1 protein affects the reaction [Estradiol results in increased expression of TGM2 mRNA] (PMID 14699072)
- ESR1 protein affects the reaction [Estradiol results in increased phosphorylation of HSF1 protein] (PMID 31614463)
- ESR1 protein affects the reaction [[NRG1 protein co-treated with Estradiol] results in increased expression of MYC protein] (PMID 26502914)
- ESR1 protein affects the susceptibility to Estradiol (PMID 17275032, 33419253)
- ESR1 protein alternative form affects the reaction [Estradiol results in increased activity of MMP2 protein] (PMID 31468104)
- ESR1 protein alternative form inhibits the reaction [Estradiol results in decreased expression of MIR21 mRNA] (PMID 20302909)
- ESR1 protein alternative form inhibits the reaction [Estradiol results in increased expression of NRF1 mRNA] (PMID 20302909)
- ESR1 protein alternative form inhibits the reaction [Estradiol results in increased expression of PDCD4 mRNA] (PMID 20302909)
- ESR1 protein alternative form inhibits the reaction [Estradiol results in increased expression of PDCD4 protein] (PMID 20302909)
- ESR1 protein alternative form inhibits the reaction [Estradiol results in increased expression of PGR mRNA] (PMID 20302909)
- ESR1 protein alternative form inhibits the reaction [Estradiol results in increased expression of PTEN mRNA] (PMID 20302909)
- ESR1 protein alternative form inhibits the reaction [Estradiol results in increased expression of PTEN protein] (PMID 20302909)
